MNXR121774: methylenetetrahydrofolate reductase (ferredoxin)

Reaction: a 5-methyltetrahydrofolate (MNXM1101162) + 2 an oxidized ferredoxin [iron-sulfur] cluster (MNXM178) = a 5,10-methylenetetrahydrofolate (MNXM162297) + 2 a reduced ferredoxin [iron-sulfur] cluster (MNXM169)
Not balanced or not checked.
Compounds:
- a 5-methyltetrahydrofolate (MNXM1101162; metacycM:5-METHYL-THF-GLU-N), C20H23N7O5*, charge -1, SMILES [*]C(=O)CC[C@H](NC(=O)C1=CC=C(NC[C@H]2CNC3=C(C(=O)NC(N)=N3)N2C)C=C1)C(=O)[O-]
- an oxidized ferredoxin [iron-sulfur] cluster (MNXM178; metacycM:Oxidized-ferredoxins), Fe2S2*8, charge 2, SMILES [*][*][Fe+3]1([*][*])[S-2][Fe+3]([*][*])([*][*])[S-2]1
- a 5,10-methylenetetrahydrofolate (MNXM162297; metacycM:METHYLENE-THF-GLU-N), C20H21N7O5*, charge -1, SMILES [*]C(=O)CC[C@H](NC(=O)C1=CC=C(N2C[C@H]3CNC4=C(C(=O)NC(N)=N4)N3C2)C=C1)C(=O)[O-]
- a reduced ferredoxin [iron-sulfur] cluster (MNXM169; metacycM:Reduced-ferredoxins), Fe2S2*8, charge 1, SMILES [*][*][Fe+2]1([*][*])[S-2][Fe+3]([*][*])([*][*])[S-2]1
EC numbers: 1.5.7.1 (methylenetetrahydrofolate reductase (ferredoxin))

The same reaction in each source database:
- MetaCyc RXN-5061: a 5-methyltetrahydrofolate + 2 an oxidized ferredoxin [iron-sulfur] cluster <= a 5,10-methylenetetrahydrofolate + 2 a reduced ferredoxin [iron-sulfur] cluster + 2 H+
